Protein phosphatase 1 regulatory subunit 12B (PPP1R12B, UniProt O60237)

Organism: Homo sapiens

Regulation
Protein phosphatase 1 regulatory subunit 12B activates (+) Protein phosphatase 1 regulatory subunit 12B
Protein phosphatase 1 regulatory subunit 12B activates (+) Myosin regulatory light chain 2, ventricular/cardiac muscle isoform